Pathway: protoporphyrin-IX biosynthesis
Organism: Ralstonia pickettii (strain 12J)

Class: Porphyrin-containing compound metabolism

Sub-pathway: 5-aminolevulinate from L-glutamyl-tRNA(Glu)
Step 2 of 2: Glutamate-1-semialdehyde 2,1-aminomutase, gene hemL (Rpic_0610), UniProt B2U6Q7, EC 5.4.3.8
  (S)-4-amino-5-oxopentanoate = 5-aminolevulinate [RHEA:14265]
  Cofactors: pyridoxal 5'-phosphate
  Location: Cytoplasm
  Evidence for the pathway: by sequence model

Sub-pathway: coproporphyrinogen-III from 5-aminolevulinate
Step 4 of 4: Uroporphyrinogen decarboxylase, gene hemE (Rpic_3498), UniProt B2UGT5, EC 4.1.1.37
  uroporphyrinogen III + 4 H(+) = coproporphyrinogen III + 4 CO2 [RHEA:19865]
  Location: Cytoplasm
  Function: Catalyzes the decarboxylation of four acetate groups of uroporphyrinogen-III to yield coproporphyrinogen-III.
  Evidence for the pathway: by sequence model

Sub-pathway: protoporphyrinogen-IX from coproporphyrinogen-III (O2 route)
Step 1 of 1: Oxygen-dependent coproporphyrinogen-III oxidase, gene hemF (Rpic_2390), UniProt B2U8Z4, EC 1.3.3.3
  coproporphyrinogen III + O2 + 2 H(+) = protoporphyrinogen IX + 2 CO2 + 2 H2O [RHEA:18257]
  Cofactors: a divalent metal cation
  Location: Cytoplasm
  Function: Involved in the heme biosynthesis. Catalyzes the aerobic oxidative decarboxylation of propionate groups of rings A and B of coproporphyrinogen-III to yield the vinyl groups in protoporphyrinogen-IX.
  Evidence for the pathway: by sequence model
